HSP90-CDC37-LRRK2 complex

Organism: Homo sapiens

Subunits:
Hsp90 co-chaperone Cdc37 (CDC37, UniProt Q16543). Co-chaperone that binds to numerous kinases and promotes their interaction with the Hsp90 complex, resulting in stabilization and promotion of their activity
Heat shock protein HSP 90-beta (HSP90AB1, UniProt P08238). Molecular chaperone that promotes the maturation, structural maintenance and proper regulation of specific target proteins involved for instance in cell cycle control and signal transduction. Undergoes a functional cycle that is linked to its ATPase activity. This cycle probably induces conformational changes in the client proteins, thereby causing their activation. Interacts dynamically with various co-chaperones that modulate its substrate recognition, ATPase cycle and chaperone function.
Leucine-rich repeat serine/threonine-protein kinase 2 (LRRK2, UniProt Q5S007), EC 2.7.11.1. Probable protein kinase whose role is not yet known. May play a role in the phosphorylation of proteins central to Parkinson disease. May also have GTPase activity